Relations of Homo sapiens ITGB1BP1 in Comparative Toxicogenomics Database, through Pathway Commons
Pathway Commons computed the links between genes from records about chemicals. Many just mean that two genes share a chemical or a treatment in the cited papers.

ITGB1BP1 has its expression controlled by PPARA [PMID 19710929].
ITGB1BP1 has its state changed by AQP7 [PMID 11972053, 32406909]; AQP9 [PMID 11972053, 19341753, 32406909]; AS3MT [PMID 28537708, 32406909]; CTSL [PMID 23968587, 32406909]; GSTO1 [PMID 16930657, 32406909]; PNP [PMID 12928150, 19248796, 32406909]; SLCO1B1 [PMID 16479312, 32406909].
ITGB1BP1 is affected by 14-Deoxy-11,12-didehydroandrographolide [PMID 22101062]; 2-methylcholine [PMID 21179406]; 3-Nitrobenzanthrone [PMID 34036453]; CGP 52608 [PMID 28238834]; FR900359 [PMID 37730182]; N-methyl-4-phenylpyridinium [PMID 24810058]; all-trans-retinoic acid [PMID 17045167, 33167477]; arsenite(3-) [PMID 32406909]; atrazine [PMID 22378314]; benzo[a]pyrene [PMID 27901495]; bisphenol A [PMID 29275510, 30816183, 32528016]; cadmium atom [PMID 35301059]; cocaine [PMID 15009677, 16710320]; cyclosporin A [PMID 25562108]; enzalutamide [PMID 30940724]; heroin [PMID 16710320]; lead(0) [PMID 19921347]; phenobarbital [PMID 19159669]; pirinixic acid [PMID 19710929]; progesterone [PMID 18037150]; silicon dioxide [PMID 25895662]; sunitinib [PMID 31533062]; valproic acid [PMID 25979313, 28001369].
ITGB1BP1 is in a complex with G3BP1; RORA.